Complex: Kv4.2-Dpp6 channel complex
Species: Rattus norvegicus
Database: CORUM
Description: DPPX (Dpp6) and DPPY preferentially form complexes with channel proteins in Kv4 family.
Functions: protein targeting; protein transport; cation transport; ion channel activity; action potential; neuronal action potential propagation; neuronal action potential; plasma membrane
Purification: anti tag coimmunoprecipitation
Reference: PMID 15911355

Subunits (2):
- Dpp6 (dipeptidyl peptidase like 6): Dipeptidyl aminopeptidase-like protein 6
- Kcnd2 (potassium voltage-gated channel subfamily D member 2): Potassium voltage-gated channel subfamily D member 2
